Curated chemical-gene interactions, Comparative Toxicogenomics Database
Organism: Rattus norvegicus

Interactions in context:
- the compound inhibits the reaction [Mercuric Chloride results in decreased activity of TXNRD1 protein] (PMID 20810785)

Compound: dimethyl mercaptosuccinate (MeSH C060658)
